Kinetic measurements of one enzymatic reaction
Salmonella typhimurium: purine-nucleoside phosphorylase (EC 2.4.2.1), deoD (Q8ZJV7). Source: Purine nucleoside phosphorylase from Escherichia coli and Salmonella typhimurium. Purification and some properties (PMID 235429).
  forward direction; rate law Michaelis-Menten; pH 7.1, 37 °C; concentration(unknown compound) 8.333e-08 to 4.167e-07 katal l^-1, Vmax 0.01063 mol s^-1 g^-1, concentration(Arsenate) 0.05 M, concentration(Deoxyguanosine) 0 to 0.002 M, Km(Deoxyguanosine) 0.00014 M

Reaction: Deoxyguanosine + Arsenate <-> Guanine + 2-Deoxy-D-ribose 1-arsenate (SABIO-RK)
MetaNetX Reaction: MNXR131901